Relations of Homo sapiens RBMY1E in Comparative Toxicogenomics Database, through Pathway Commons

RBMY1E is affected by temozolomide [PMID 31758290].